A KEGG ortholog group

## Functional classification
* KEGG Orthology (KO) > Not Included in Pathway or Brite > Unclassified: signaling and cellular processes > Transport

Name of this ortholog: nucleobase:cation symporter-1, NCS1 family
KEGG ortholog K03457
Symbol: TC.NCS1

## Genes in model organisms
* Saccharomyces cerevisiae (budding yeast): FUI1, FUR4, DAL4, THI7, NRT1
* Arabidopsis thaliana (thale cress): NCS1, AT5G03560
* Bacillus subtilis subsp. subtilis 168: pucI, yxlA
* Schizosaccharomyces pombe (fission yeast): thi7, SPOM_SPAC29B12.14C, fur4
* Oryza sativa japonica (Japanese rice): 4330252
* Pseudomonas aeruginosa PAO1: PA0443, PA0476, PA2073, PA5099

## Cross-references
* COG: COG1457 COG1953
* TC: 2.A.39
